Relations of Homo sapiens HARS1 in PathBank, through Pathway Commons
Pathway Commons derived these pairs by rule from the database's reactions. Any PMIDs belong to those reactions, and may not test the pair.

HARS1 catalyses a step that precedes the step catalysed by ADSL; AK1; AMPD1 [PMID 1429593, 9857047, 11829477]; APRT; ASNS; DARS1; ENPP1; EPRS1; NARS1; PRPS1L1; SEPHS2.